Causal activity model. Organism: Rattus norvegicus.

1. activity of Tgfbr1 [PMID 16806156]
   is causally upstream of or within SMAD protein signal transduction [PMID 16806156]

Gene products: Tgfbr1

Model: enabled by Tgfbr1 Rnor PMID:16806156